Riboflavin metabolism (ec00740)

Organism: Escherichia coli K-12 MG1655
Source: ECMDB

Proteins
3,4-dihydroxy-2-butanone 4-phosphate synthase (ribB, b3041, P0A7J0); 6,7-dimethyl-8-ribityllumazine synthase (ribH, b0415, P61714); Alpha-ribazole phosphatase (cobC, b0638, P52086); Class B acid phosphatase (aphA, b4055, P0AE22); FMN reductase (ssuE, b0937, P80644); GTP cyclohydrolase-2 (ribA, b1277, P0A7I7); NAD(P)H-flavin reductase (fre, b3844, P0AEN1); Nicotinate-nucleotide--dimethylbenzimidazole phosphoribosyltransferase (cobT, b1991, P36562); Riboflavin biosynthesis protein ribD (ribD, b0414, P25539); Riboflavin biosynthesis protein ribF (ribF, b0025, P0AG40); Riboflavin synthase alpha chain (ribE, b1662, P0AFU8)

Metabolites
2,5-Diamino-6-(5'-phosphoribosylamino)-4-pyrimidineone; 2,5-Diamino-6-hydroxy-4-(5-phosphoribosylamino)pyrimidine; 2,5-diamino-6-hydroxy-4-(5-phospho-D-ribosylamino)pyrimidine; 3,4-Dihydroxy-2-butanone-4-P; 5-Amino-6-(5'-phosphoribosylamino)uracil; 5-Amino-6-ribitylamino uracil; 6,7-Dimethyl-8-(1-D-ribityl)lumazine; ADP; Adenosine triphosphate; Ammonia; Aquacobalamin; Cob(II)alamin; D-Ribulose 5-phosphate; Dimethylbenzimidazole; FAD; FADH2; FMNH; Flavin Mononucleotide; Formic acid; Guanosine triphosphate; Hydrogen ion; Hydroquinone; N1-(5-Phospho-a-D-ribosyl)-5,6-dimethylbenzimidazole; NAD; NADH; NADP; NADPH; Nicotinamide ribotide; Nicotinic acid; Orthophosphoric monoester; Oxygen; Phosphate; Pyrophosphate; Riboflavin; Water

Reactions of these enzymes among the pathway's metabolites
1. FAD + Hydrogen ion + NADH => FADH2 + NAD (PMID 21988831); enzyme: NAD(P)H-flavin reductase (fre)
2. D-Ribulose 5-phosphate <=> 3,4-Dihydroxy-2-butanone-4-P + Formic acid; enzyme: 3,4-dihydroxy-2-butanone 4-phosphate synthase (ribB)
3. 2 Cob(II)alamin + NAD => 2 Aquacobalamin + NADH (PMID 22102590); enzyme: NAD(P)H-flavin reductase (fre)
4. 6,7-Dimethyl-8-(1-D-ribityl)lumazine + Hydrogen ion => Riboflavin + 5-Amino-6-ribitylamino uracil; enzyme: Riboflavin synthase alpha chain (ribE)
5. Riboflavin + Adenosine triphosphate => Adenosine diphosphate + Hydrogen ion + Flavin Mononucleotide + ADP; enzyme: Riboflavin biosynthesis protein ribF (ribF)